Hymecromone (cpd01976) in ModelSEED biochemistry

formula C10H8O3, charge 0, mass 176.0; SMILES Cc1cc(=O)oc2cc(O)ccc12; InChIKey HSHNITRMYYLLCV-UHFFFAOYSA-N

Synonyms: 4-MU; 4-Methyl-7-hydroxycoumarin; 4-Methylumbelliferone; 4-methylumbelliferone; 7-Hydroxy-4-methyl-2-oxo-2H-1-benzopyran; 7-Hydroxy-4-methyl-2-oxo-3-chromene; 7-Hydroxy-4-methyl-2H-1-benzopyran-2-one; 7-Hydroxy-4-methylcoumarin

KEGG C03081; MetaCyc CPD-182; ChEBI 17224

Formed in:
- H2O + 4-Methylumbelliferyl acetate => Acetate + H+ + Hymecromone (rxn02892, EC 3.1.1.56)
Consumed in:
- beta-D-Glucose + Hymecromone => H2O + 4-methylumbelliferyl glucoside (rxn21109)
- D-Glucose + Hymecromone => H2O + 4-methylumbelliferyl glucoside (rxn46049)